Caption: Biosynthetic pathway of the peptidoglycan precursor UDP-MurNAc-pentapeptide in the cytoplasm of gram-positive and gram-negative bacteria. MurA and MurB synthesize UDP-MurNAc from UDP-GlcNAc. MurC, MurD, MurE, and MurF add l-Ala, d-Glu, l-Lys (or A2pm), and d-Ala-d-Ala, respectively, to form UDP-MurNAc-pentapeptide. The bond between l-Ala and d-Glu is formed with the γ-amino group of Glu. In most gram-negative bacteria the third position in the stem peptide is occupied by m-A2pm. In gram-positive bacteria, such as staphylococci, enterococci, and streptococci, this position is occupied by l-Lys.
Paper: 3,5-Dioxopyrazolidines, Novel Inhibitors of UDP-N- Acetylenolpyruvylglucosamine Reductase (MurB) with Activity against Gram-Positive Bacteria. Youjun Yang, et al. Antimicrob Agents Chemother. 2006 Feb;50(2):556-564. PMC1366903, F1
Pathway figure: Biosynthetic pathway of the peptidoglycan precursor UDP-MurNAc-pentapeptide in the cytoplasm of gram-positive and gram-negative bacteria
